A compound

## Properties
Formula: C14H10Cl4O2
Exact mass: 349.9435
Mol weight: 352.03

## Reactions
1,1-Dichloro-2,2-bis(4-chlorophenyl)ethylene + NADH + H+ + Oxygen <=> this compound + NAD+ (R05475, EC 1.14.12.-)
this compound + NAD+ <=> 1,1-Dichloro-2-(dihydroxy-4'-chlorophenyl)-2-(4'-chlorophenyl)ethylene + NADH + H+ (R12025, EC 1.3.1.-)

## Pathways
Dioxin degradation (map00621)
Microbial metabolism in diverse environments (map01120)
Degradation of aromatic compounds (map01220)

Name of this compound: cis-3-[2,2-Dichloro-1-(4-chlorophenyl)vinyl]-6-chlorocyclohexa-3,5-diene-1,2-diol
KEGG compound C21859
Also called: cis-2,3-Dihydrodiol-DDE
